Source: MetaCyc pathway diagram

Processes:
1. 4-aminobenzoate + all-trans-hexaprenyl diphosphate => diphosphate + 3-hexaprenyl-4-aminobenzoate
   catalysed by: hexaprenyl-diphosphate hexaprenyltransferase [mitochondrial inner membrane]
2. 2 a reduced adrenodoxin + 2 H+ + 3-hexaprenyl-4-aminobenzoate + O2 => 2 an oxidized adrenodoxin + 3-hexaprenyl-4-amino-5-hydroxybenzoate + H2O
   catalysed by: YGR255C [mitochondrial matrix]
3. 2 an oxidized adrenodoxin + NADPH => 2 a reduced adrenodoxin + NADP+ + H+
   catalysed by: mitochondrial NADPH:adrenodoxin oxidoreductase; adrenodoxin-NADP+ reductase [mitochondrial inner membrane]; ferredoxin oxidoreductase
4. all-trans-hexaprenyl diphosphate + 4-hydroxybenzoate => 3-hexaprenyl-4-hydroxybenzoate + diphosphate
   catalysed by: hexaprenyl-diphosphate hexaprenyltransferase [mitochondrial inner membrane]
5. 2 a reduced adrenodoxin + O2 + 2 H+ + 3-hexaprenyl-4-hydroxybenzoate => 2 an oxidized adrenodoxin + 3,4-dihydroxy-5-all-trans-hexaprenylbenzoate + H2O
   catalysed by: YGR255C [mitochondrial matrix]
6. 3,4-dihydroxy-5-all-trans-hexaprenylbenzoate + SAM => 3-methoxy-4-hydroxy-5-all-trans-hexaprenylbenzoate + H+ + SAH
   catalysed by: hexaprenyldihydroxybenzoate methyltransferase [mitochondrial inner membrane]
7. 3-methoxy-4-hydroxy-5-all-trans-hexaprenylbenzoate + H+ => 2-hexaprenyl-6-methoxyphenol + CO2
8. O2 + 2-hexaprenyl-6-methoxyphenol + NADPH + H+ => NADP+ + H2O + 2-methoxy-6-all trans-hexaprenyl-1,4-benzoquinol
9. SAM + 3-hexaprenyl-4-amino-5-hydroxybenzoate => SAH + H+ + 3-hexaprenyl-4-amino-5-methoxybenzoate
10. H+ + 3-hexaprenyl-4-amino-5-methoxybenzoate => CO2 + 2-hexaprenyl-6-methoxyaminobenzene
11. O2 + NADPH + 2-hexaprenyl-6-methoxyaminobenzene + H+ => 2-hexaprenyl-6-methoxyaminophenol + H2O + NADP+
12. H+ + 2-hexaprenyl-6-methoxyaminophenol + H2O => ammonium + 2-methoxy-6-all trans-hexaprenyl-1,4-benzoquinol
13. 2-methoxy-6-all trans-hexaprenyl-1,4-benzoquinol + SAM => H+ + SAH + 6-methoxy-3-methyl-2-all-trans-hexaprenyl-1,4-benzoquinol
   catalysed by: 2-hexaprenyl-6-methoxy-1,4-benzoquinol methyltransferase
14. 2-hexaprenyl-6-methoxyaminophenol + SAM => SAH + 2-hexaprenyl-3-methyl-6-methoxyaminophenol + H+
15. H2O + H+ + 2-hexaprenyl-3-methyl-6-methoxyaminophenol => ammonium + 6-methoxy-3-methyl-2-all-trans-hexaprenyl-1,4-benzoquinol
16. 6-methoxy-3-methyl-2-all-trans-hexaprenyl-1,4-benzoquinol + A(H2) + O2 => 3-demethylubiquinol-6 + H2O + A
   catalysed by: 5-demethoxyubiquinol hydroxylase
17. 3-demethylubiquinol-6 + SAM => H+ + ubiquinol-6 + SAH
   catalysed by: hexaprenyldihydroxybenzoate methyltransferase [mitochondrial inner membrane]

The pathway described above is: superpathway of ubiquinol-6 biosynthesis (late decarboxylation)

Identifier: PWY-7235
